Organism: Homo sapiens

Regulation collected from pathway and interaction resources:
- AR (Androgen receptor) regulates transcription of [this gene product] [HTRIdb; PMID 20610535]
- FOXP3 (Forkhead box protein P3) regulates transcription of [this gene product] [HTRIdb; PMID 20554955]
- Binding partners, no direction known: FANCG [HPRD, SPIKE; PMID 16189514]

Intercellular roles and location: intracellular
NetPath pathways: Transforming growth factor beta (TGF-beta) receptor

Target: SAMD3
Identifier: Q8N6K7
Protein name: Sterile alpha motif domain-containing protein 3